Supplementation of Specific Collagen Peptides Following High-Load Resistance Exercise Upregulates Gene Expression in Pathways Involved in Skeletal Muscle Signal Transduction
Supplementation of Specific Collagen Peptides Following High-Load Resistance Exercise Upregulates Gene Expression in Pathways Involved in Skeletal Muscle Signal Transduction. Christoph Centner, et al. Front Physiol. 2022;13:838004. PMC9037237, F5

KEGG pathway of the mTOR signaling pathway with individual genes at 4 h comparing CP (collagen peptides) and PLA (placebo). Color label indicates genes that are up (red) or down (green) regulated compared to PLA. Dark coloring = p-value equal or below 0.05, light coloring = p-value higher than 0.05.

Possible Homo sapiens genes, matched automatically to the figure's text: MTOR, TNF, IGF1, DVL1, GRB2, IKBKB, BRAF, HRAS, TSC1, FNIP2, RHEB, PTEN, SKP2, CHUK, SEC13, DEPTOR, TELO2, SESN2, GRB10, RHOA, SGK1
